small toxic protein ShoB
KEGG ortholog K19154
Symbol: shoB

[Genes in model organisms]
Escherichia coli K-12 MG1655: shoB
